Pathway figure: Free Radical and Viral Infection: A Review from the Perspective of Ferroptosis
Paper: Free Radical and Viral Infection: A Review from the Perspective of Ferroptosis. Jun Chen, et al. Vet Sci. 2023 Jul;10(7):456. PMC10384322, F2
Possible Homo sapiens genes, matched automatically to the figure's text: CD4, TLR4, TF, ROS1, LPO, GPX4

Caption: Viral infections and ferroptosis. (a) The HIV-1 virus is an example to demonstrate the viral life cycle. The typical viral life cycle can be summarized in four stages: entry into the host cell, viral replication, viral assembly, and release. During viral infections, cells trigger ferroptosis in several ways, for example, by expanding LIP, producing excess ROS, decreasing GSH content, and down-regulating GPX4 activity; (b) LIP expansion comes from two aspects: limiting iron ion efflux and increasing intracellular free iron levels. IL-6 and TLR4 pathways increase Hepcidin synthesis and restrict iron ion efflux. Viruses, such as HCV and NWAVs, specifically recognize TfR1 and increase cellular iron uptake. Additional processes, including degradation of iron-rich organelles, ferritin autophagy and other pathways, can also increase LIP levels. Some viruses use iron to assist in their replication: HIV-1 uses an iron-containing ATP-binding enzyme ATPase ABCE1 to assemble the capsid, and SARS-CoV-2 uses Fe-S clusters to make up the protein; (c) in concern of immunity, macrophages specifically recognize and engulf ferroptosis cells. Conversely, ferroptotic cells can influence the polarization of macrophages. Neutrophils form NETs, which induce ferroptosis and thus fight pathogens. GPX4 can contribute to the development of lymphocytes. GPX4 helps T cells to fight against some pathogens, but, during GPX4 deficiency, it instead induces ferroptosis in T cells. B1 and MZB cells need GPX4 to maintain and perform immune functions; (d) GPX4 is essential for STING activation. The cGAS-STING pathway recognizes viral cell DNA. HIV reduces the intracellular GSH level and or affects GPX4 activities. JE inhibits the expression of systemic Xc-. Abbreviations: NETs, neutrophil extracellular traps; JE, Japanese encephalitis virus.
